Caption: (A) Metabolism of MG by the glyoxalase system. (B) Protein modification by methylglyoxal with formation of arginine-derived hydroimidazolone, MG-H1. (C) DNA modification by methylglyoxal with formation of deoxyguanosine-derived imidazopurinone MGdG. The adduct residue is shown with guanyl base only. This figure is reproduced with permission from []. The major MG glycation adducts of protein and DNA are shown, accounting for ca. 90% of total adducts formed. Other minor adducts were described elsewhere [, ]
Paper: Glyoxalase 1 copy number variation in patients with well differentiated gastro-entero-pancreatic neuroendocrine tumours (GEP-NET). Mingzhan Xue, et al. Oncotarget. 2017 Sep 29;8(44):76961-76973. PMC5652755, Figure 1
Pathway figure: Glyoxalase 1 copy number variation in patients with well differentiated gastro-entero-pancreatic neuroendocrine tumours (GEP-NET)
